LINC00309: innate immunity interactions
Curated in InnateDB. Organism: Homo sapiens.

- LINC00309 interacts with POLR2F (transcriptional regulation; LINC00309 dna). chromatin immunoprecipitation assay, lymphocyte, Burkitt lymphoma cell line, PMID 23994473